# S-Adenosyl-L-methionine <=> S-Adenosyl-L-homocysteine
KEGG reaction R10404

[Equation]
S-Adenosyl-L-methionine <=> S-Adenosyl-L-homocysteine

[Compounds]
- S-Adenosyl-L-methionine (C00019, C15H22N6O5S)
- S-Adenosyl-L-homocysteine (C00021, C14H20N6O5S)

[Substrate-product pairs]
- S-Adenosyl-L-methionine / S-Adenosyl-L-homocysteine (RC00003)

[Pathways]
- Cysteine and methionine metabolism (map00270)
- Metabolic pathways (map01100)
- Biosynthesis of amino acids (map01230)

[Modules]
- Cysteine biosynthesis, methionine => cysteine (M00609)

[Enzymes]
- (EC 2.1.1.-)

[Orthologs]
- putative AdoMet-dependent methyltransferase (yrrT, K17462)

[Comment]
- incomplete reaction
